87 reactions in ModelSEED biochemistry, ordered through shared intermediates.

1. benzene,NADH:oxygene 1,2-oxidoreductase (rxn02526): NADH + O2 + H+ + Benzene => NAD + cis-Benzeneglycol. EC 1.14.12.3
2. cis-1,2-dihydrobenzene-1,2-diol:NAD+ oxidoreductase (rxn00583): NAD + cis-Benzeneglycol => NADH + H+ + Catechol. EC 1.3.1.19
3. 2-Chloro-2,5-dihydro-5-oxofuran-2-acetate lyase (decyclizing) (rxn02970): 2-Chloro-5-oxo-2,5-dihydrofuran-2-acetate <=> H+ + 3-Chloro-cis,cis-muconate. EC 5.5.1.7
4. R05390 (rxn03691): H+ + 3-Chloro-cis,cis-muconate <=> CO2 + Cl- + Protoanemonin. EC 5.5.1.1
5. R05392 (rxn03693): Cl- + trans-2-Chlorodienelactone => 2,5-Dichloro-cis,cis-muconate. EC 5.5.1.7
6. R05246 (rxn03560): O2 + Quinol => H+ + 4-Hydroxymuconic semialdehyde. EC 1.13.11.-, 1.13.11.66
7. 4-Hydroxymuconic-semialdehyde:NAD+ oxidoreductase (rxn03551): H2O + NAD + 4-Hydroxymuconic semialdehyde => NADH + 2 H+ + Maleylacetate. EC 1.2.1.61; dG'0 -12.8 +/- 0.5 kcal/mol (eQuilibrator)
8. 4-Carboxymethylenebut-2-en-4-olide lactonohydrolase (rxn02747): H2O + 4-Carboxymethylenebut-2-en-4-olide <=> H+ + Maleylacetate. EC 3.1.1.45
9. 4-carboxymethylenebut-2-en-4-olide lactonohydrolase (rxn04653): H2O + trans-4-Carboxymethylenebut-2-en-4-olide <=> H+ + Maleylacetate. EC 3.1.1.45
10. Resorcinol,NADPH:oxogen oxidoreductase (2-hydroxylating) (rxn03563): NADPH + O2 + H+ + Resorcin => H2O + NADP + Hydroxyquinol. EC 1.14.13.219, 1.14.13.7
11. Benzene-1,2,4-triol:oxygen 1,2-oxidoreductase (decyclizing) (rxn02745): O2 + Hydroxyquinol => 2 H+ + Maleylacetate. EC 1.13.11.37
12. gamma-hexachlorocyclohexane chloride-lyase (rxn03687): Benzene hexachloride <=> H+ + Cl- + gamma-Pentachlorocyclohexene. EC 4.5.1.-
13. gamma-pentachlorocyclohexene chloride-lyase (rxn03688): gamma-Pentachlorocyclohexene <=> H+ + Cl- + 1,3,4,6-Tetrachloro-1,4-cyclohexadiene. EC 4.5.1.-
14. 1,3,4,6-tetrachloro-1,4-cyclohexadiene chlorohydrolase (rxn03670): H2O + 1,3,4,6-Tetrachloro-1,4-cyclohexadiene <=> H+ + Cl- + 2,4,5-Trichloro-2,5-cyclohexadiene-1-ol. EC 3.8.1.5
15. R05370 (rxn03671): H2O + 2,4,5-Trichloro-2,5-cyclohexadiene-1-ol <=> H+ + Cl- + 2,5-Dichloro-2,5-cyclohexadiene-1,4-diol. EC 3.8.1.5
16. 2,5-dichloro-2,5-cyclohexadiene-1,4-diol:NAD+ oxidoreductase (rxn03557): NAD + 2,5-Dichloro-2,5-cyclohexadiene-1,4-diol => NADH + H+ + 2,5-Dichlorohydroquinone. EC 1.3.1.-
17. R05269 (rxn03581): 2 GSH + 2,5-Dichlorohydroquinone <=> H+ + Cl- + Oxidized glutathione + Chloroquinol. EC 2.5.1.-
18. R05393 (rxn03694): Cl- + trans-2-Chlorodienelactone => 2,4-Dichloro-cis,cis-muconate. EC 5.5.1.11
19. R05397 (rxn03698): NADH + H+ + 3,6-Dichlorocatechol => NAD + 3,6-Dichloro-cis-1,2-dihydroxycyclohexa-3,5-diene. EC 1.3.1.-
20. R05409 (rxn03709): O2 + 3,6-Dichlorocatechol => 2 H+ + 2,5-Dichloro-cis,cis-muconate. EC 1.13.11.-
21. 2,4-dichlorophenoxyacetate alpha-ketoglutarate dioxygenase (rxn03719): O2 + 2-Oxoglutarate + 2,4-D => CO2 + Succinate + Glyoxalate + 2,4-Dichlorophenol. EC 1.14.11.-
22. 2,4-dichlorophenol,NADPH:oxygen oxidoreductase(6-hydroxylating) (rxn02807): NADPH + O2 + H+ + 2,4-Dichlorophenol => H2O + NADP + 3,5-Dichlorocatechol. EC 1.14.13.20
23. R05407 (rxn03707): O2 + 3,5-Dichlorocatechol => 2 H+ + 2,4-Dichloro-cis,cis-muconate. EC 1.13.11.-
24. R05448 (rxn03748): NADH + O2 + 2 H+ + 2,6-Dichlorophenol => H2O + NAD + 2,6-Dichlorohydroquinone. EC 1.14.13.-
25. R05408 (rxn03708): H2O + O2 + 2,6-Dichlorohydroquinone => 3 H+ + Cl- + 2-Chloromaleylacetate. EC 1.13.11.-
26. R05483 (rxn03779): H+ + Cl- + Trichlorobenzene A <=> 1,3,4,6-Tetrachloro-1,4-cyclohexadiene
27. R05449 (rxn03749): 2 NADH + O2 + 2 H+ + 2,4,6-Trichlorophenol => H2O + 2 NAD + Cl- + 2,6-Dichlorohydroquinone. EC 1.14.13.-
28. R05445 (rxn03745): H2O + 2,6-Dichlorohydroquinone <=> H+ + Cl- + 6-Chlorohydroxyquinol
29. R05535 (rxn03824): H+ + Cl- + Chlorobenzene => 5,6-Dichloro-1,3-cyclohexadiene
30. R05533 (rxn03822): beta-BHC <=> 2 Cl- + 3,4,5,6-Tetrachlorocyclohexene
31. R05534 (rxn03823): 3,4,5,6-Tetrachlorocyclohexene <=> 2 Cl- + 5,6-Dichloro-1,3-cyclohexadiene
32. R05536 (rxn03825): 2 Cl- + Benzene => 5,6-Dichloro-1,3-cyclohexadiene
33. 4-carboxymethylenebut-2-en-4-olide lactonohydrolase (rxn04650): H2O + 2,5-Dichloro-carboxymethylenebut-2-en-4-olide => H+ + 2,5-Dichloro-4-oxohex-2-enedioate. EC 3.1.1.45
34. 3-oxoadipate:NAD(P)+ oxidoreductase (rxn04663): 2 NADH + H+ + 2,5-Dichloro-4-oxohex-2-enedioate <=> 2 NAD + Cl- + 2-Chloro-3-oxoadipate. EC 1.3.1.32
35. 2-chloro-2,5-dihydro-5-oxofuran-2-acetate lyase (rxn04649): Cl- + 2,5-Dichloro-carboxymethylenebut-2-en-4-olide => 2,3,5-Trichloro-cis,cis-muconate. EC 5.5.1.7
36. catechol:oxygen 1,2-oxidoreductase (rxn04654): O2 + 3-Chlorocatechol => 2 H+ + 2-Chloro-cis,cis-muconate. EC 1.13.11.1
37. 2-chloro-2,5-dihydro-5-oxofuran-2-acetate lyase (decyclizing) (rxn07169): 2-Chloro-cis,cis-muconate <=> Cl- + trans-4-Carboxymethylenebut-2-en-4-olide. EC 5.5.1.7
38. R05267 (rxn06893): H+ + Cl- + Oxidized glutathione + Quinol <=> 2 GSH + Chloroquinol. EC 2.5.1.-
39. R06851 (rxn04666): NADPH + O2 + H+ + Quinol => H2O + NADP + Hydroxyquinol. EC 1.14.13.-
40. R06856 (rxn04671): NADH + O2 + H+ + Chlorobenzene => NAD + 3-Chloro-cis-1,2-dihydroxycyclohexa-3,5-diene. EC 1.14.12.-
41. cis-1,2-dihydrobenzene-1,2-diol:NAD+ oxidoreductase (rxn04672): NADH + H+ + 3-Chlorocatechol => NAD + 3-Chloro-cis-1,2-dihydroxycyclohexa-3,5-diene. EC 1.3.1.19
42. Pentachlorophenol,NADPH:oxygen oxidoreductase (hydroxylating, dechloronating) (rxn06545): 2 NADPH + O2 + H+ + PCP => H2O + 2 NADP + Cl- + Tetrachlorohydroquinone. EC 1.14.13.50
43. R05402 (rxn03702): 2 GSH + Tetrachlorohydroquinone <=> H+ + Cl- + Oxidized glutathione + 2,3,6-Trichlorohydroquinone. EC 1.8.99.-, 2.5.1.-
44. R05403 (rxn03703): 2 GSH + 2,3,6-Trichlorohydroquinone <=> Cl- + Oxidized glutathione + 2,6-Dichlorohydroquinone. EC 1.21.4.a, 1.8.99.-, 2.5.1.-
45. 2,3,5-trichlorodienelactone lyase (decyclizing) (rxn15997): Cl- + 2,3,5-Trichlorodienelactone => Tetrachloro-cis,cis-muconate. EC 5.5.1.7
46. R04500 (rxn06711): 2-Chloro-5-oxo-2,5-dihydrofuran-2-acetate <=> H+ + Cl- + 4-Carboxymethylenebut-2-en-4-olide
47. R05505 (rxn06927): H+ + 2,4-D + 2 e- <=> Cl- + 4-CPA. EC 1.97.1.-
48. R05493 (rxn03786): O2 + 2 4-CPA => 2 Glyoxalate + 2 p-Chlorophenol. EC 1.14.11.-
49. 4-chlorophenol,NADPH:oxygen oxidoreductase (6-hydroxylating) (rxn03741): NADPH + O2 + H+ + p-Chlorophenol => H2O + NADP + 4-Chlorocatechol. EC 1.14.13.-, 1.14.13.20, 1.14.13.7
50. R04258 (rxn02969): O2 + 4-Chlorocatechol => 2 H+ + 3-Chloro-cis,cis-muconate. EC 1.13.11.1
51. R06850 (rxn07170): Chlorobenzene => p-Dichlorobenzene
52. R05429 (rxn03729): NADH + O2 + H+ + p-Dichlorobenzene => NAD + 3,6-Dichloro-cis-1,2-dihydroxycyclohexa-3,5-diene. EC 1.14.12.-
53. beta-hexachlorocyclohexane halidohydrolase (rxn07484): H2O + beta-BHC <=> H+ + Cl- + beta-2,3,4,5,6-Pentachlorocyclohexanol. EC 3.8.1.5
54. beta-2,3,4,5,6-Pentachlorocyclohexanol halidohydrolase (rxn07485): H2O + beta-2,3,4,5,6-Pentachlorocyclohexanol <=> H+ + Cl- + beta-2,3,5,6-Tetrachloro-1,4-cyclohexanediol. EC 3.8.1.5
55. R07794 (rxn07601): H+ + 2,4-DCA <=> Cl- + 4-Chloroaniline. EC 1.97.1.-
56. R07793 (rxn07600): O2 + 3 H+ + 4-Chloroaniline => NH3 + 4-Chlorocatechol. EC 1.14.-.-
57. R05406 (rxn03706): O2 + 4-Chlorocatechol => H+ + 5-Chloro-2-hydroxymuconic semialdehyde. EC 1.13.11.2
58. R05504 (rxn03795): H+ + 5-Chloro-2-hydroxymuconic semialdehyde <=> Cl- + 2-Hydroxymuconic semialdehyde. EC 1.97.1.-
59. 3-chlorocatechol:oxygen 1,2-oxidoreductase (decyclizing) (rxn07618): O2 + 3-Chlorocatechol => H+ + 3-Chloro-2-hydroxymuconic semialdehyde. EC 1.13.11.39
60. R05418 (rxn11653): NADH + O2 + H+ + 2,4,5-Trichlorophenoxyacetic acid => H2O + NAD + Glyoxalate + 2,4,5-Trichlorophenol. EC 1.14.13.-
61. R05447 (rxn03747): 2 NADH + O2 + H+ + 2,4,5-Trichlorophenol => H2O + 2 NAD + Cl- + 2,5-Dichlorohydroquinone. EC 1.14.13.-
62. R05446 (rxn03746): 2 NADH + O2 + H+ + 2,5-Dichlorohydroquinone => H2O + 2 NAD + Cl- + 5-Chloro-1,2,4-trihydroxybenzene. EC 1.14.13.-
63. 5-Chloro-1,2,4-trihydroxybenzene chloride-lyase (rxn06908): 5-Chloro-1,2,4-trihydroxybenzene => 2 H+ + Cl- + Hydroxybenzoquinone. EC 4.5.1.-
64. 1,2,4-trihydroxybenzene:NAD oxidoreductase (rxn03699): NADH + 2 H+ + Hydroxybenzoquinone <=> NAD + Hydroxyquinol. EC 1.6.5.7
65. R09130 (rxn15992): NADH + O2 + H+ + 1,2,3,4-Tetrachlorobenzene => NAD + cis-Chlorobenzene dihydrodiol. EC 1.14.12.-
66. R09132 (rxn15994): NAD + cis-Chlorobenzene dihydrodiol => NADH + 2 H+ + Tetrachlorocatechol. EC 1.3.1.-
67. tetrachlorocatechol:oxygen 1,2-oxidoreductase (rxn15996): O2 + Tetrachlorocatechol => H+ + Tetrachloro-cis,cis-muconate. EC 1.13.11.1
68. R09131 (rxn15993): NADPH + O2 + H+ + 1,2,3,4-Tetrachlorobenzene => NADP + cis-Chlorobenzene dihydrodiol. EC 1.14.12.-
69. R09133 (rxn15995): NADP + cis-Chlorobenzene dihydrodiol => NADPH + 2 H+ + Tetrachlorocatechol. EC 1.3.1.-
70. 2,3,5-trichlorodienelactone lactonohydrolase (rxn15998): H2O + 2,3,5-Trichlorodienelactone => H+ + 2,3,5-Trichloromaleylacetate. EC 3.1.1.45
71. 2,4-dichloro-3-oxoadipate:NAD+ oxidoreductase (rxn15999): 2 NADH + H+ + 2,3,5-Trichloromaleylacetate <=> 2 NAD + Cl- + 2,4-Dichloro-3-oxoadipate. EC 1.3.1.32
72. R09139 (rxn16001): CO2 => 2,4-Dichloro-3-oxoadipate
73. phenol hydroxylase (rxn39978): NADH + O2 + H+ + Benzene => H2O + NAD + Phenol
74. phenol hydroxylase (rxn39979): NADH + O2 + H+ + Phenol => H2O + NAD + Catechol. EC 1.14.13.M20
75. cis-2-Chloro-4-carboxymethylenebut-2-en-1,4-olide cis-trans-isomerase (rxn03142): cis-2-Chlorodienelactone <=> trans-2-Chlorodienelactone. EC 5.2.1.10; dG'0 0.0 +/- 0.0 kcal/mol (eQuilibrator)
76. Chloroacetic acid halidohydrolase (rxn03599): H2O + Chloroacetic acid <=> H+ + Cl- + Glycolate. EC 3.8.1.2, 3.8.1.3
77. R05484 (rxn03780): 2,4,5-Trichloro-2,5-cyclohexadiene-1-ol <=> H+ + Cl- + 2,5-DCP
78. Protoanemonin lactonohydrolase (rxn03800): H2O + Protoanemonin <=> H+ + cis-Acetylacrylate. EC 3.1.1.45
79. R05511 (rxn03801): H+ + 2-Chloromaleylacetate => H2O + cis-2-Chlorodienelactone. EC 3.1.1.45
80. R06831 (rxn04646): NADH + O2 + H+ + Trichlorobenzene A => NAD + 3,4,6-Trichloro-cis-1,2-dihydroxycyclohexa-3,5-diene. EC 1.14.12.-
81. cis-1,2-dihydrobenzene-1,2-diol:NAD+ oxidoreductase (rxn04647): NAD + 3,4,6-Trichloro-cis-1,2-dihydroxycyclohexa-3,5-diene => NADH + H+ + 3,4,6-Trichlorocatechol. EC 1.3.1.19, 1.3.1.an
82. catechol:oxygen 1,2-oxidoreductase (rxn04648): O2 + 3,4,6-Trichlorocatechol => 2 H+ + 2,3,5-Trichloro-cis,cis-muconate. EC 1.13.11.1
83. R06849 (rxn04664): p-Dichlorobenzene => H+ + Trichlorobenzene A. dG'0 -12.8 +/- 1.7 kcal/mol (dGPredictor)
84. R05355 (rxn06904): NADH + 2-Chloromaleylacetate <=> NAD + Cl- + Maleylacetate. EC 1.3.1.32
85. R06855 (rxn07171): 2-Chloro-3-oxoadipate => Succinate + Chloroacetic acid
86. 2,4-dichloro-3-oxoadipate:NADP+ oxidoreductase (rxn16000): 2 NADPH + H+ + 2,3,5-Trichloromaleylacetate <=> 2 NADP + Cl- + 2,4-Dichloro-3-oxoadipate. EC 1.3.1.32
87. unnamed reaction (rxn39502): O2 + 2-Oxoglutarate + 4-CPA => CO2 + Succinate + Glyoxalate + p-Chlorophenol

The KEGG pathway above is Chlorocyclohexane and chlorobenzene degradation.